OptFlux repository model iJK849: Entner-Douderoff
Organism: an organism that the file does not name
2 reactions.

- p6gluc -> H2O + 2k3dpg in the mitochondrion. 6-phosphogluconate dehydratase (EC 4.2.1.12), no gene assigned.
- 2k3dpg -> g3p + pyr in the mitochondrion. 2-dehydro-3-deoxy-phosphogluconate aldolase (EC 4.1.2.14, 4.1.2.55), no gene assigned.